Vanillin biosynthesis and degradation pathways in vanillin-producing microorganisms
Genetic Engineering Approaches for the Microbial Production of Vanillin. Luísa D. F. Santos, et al. Biomolecules. 2024 Nov;14(11). PMC11591617, F2

Vanillin biosynthesis and degradation pathways in vanillin-producing microorganisms. (A) Enzymes involved in vanillin production from different precursors. (B) Enzymes involved in vanillin degradation. IEM: isoeugenol monooxygenase; VAO: vanillyl alcohol oxidase; EUGH: eugenol hydroxylase; CADH/CALDH: coniferyl alcohol/aldehyde dehydrogenase; FCS: feruloyl-CoA synthetase; ECH/HCHL: enoyl-CoA hydratase/4-hydroxycinnamate CoA-hydratase/lyase; Lac: Laccase; DyP: dye-decolourising peroxidase; LiP: lignin peroxidase; MnP: manganese-dependent peroxidase; ALDR/VR: aldehyde reductase/vanillin reductase; VDH: vanillin dehydrogenase; VDC: vanillate decarboxylase; VDM: vanillate demethylase
